ARL6IP5 (ADP-ribosylation-like factor 6 interacting protein 5)
Signalling relations curated in SPIKE. Organism: Homo sapiens.

- Interacts with: SLC1A1 (IP) [PMID 16189514]; PRAF2 [PMID 15757671]; CCR5 (IP) [PMID 15757671]; ARL6 (IP) [PMID 16189514]